Text mining of the figure suggests these Homo sapiens genes: MT-CO2, NLRP3, VCAM1, ICAM1

Caption: Overview of inflammatory signaling pathways altered by WA through direct molecular targets. Fibrillary Aβ, oxidative stress, DAMP, and PAMP can contribute to the activation of the inflammasome. Aβ fibrils trigger the activation of microglial cells and thus give signal 1 via NF-κB transcription of pro IL-1β and NLRP3. Intracellular aggregation of soluble Aβ and lysosomal rupture by phagocytosis Aβ fibrils may perform another signal, and oxidative stress contributes to the formation of an active NLRP3 inflammasome. Active caspase-1, released from active NLRP3, converts IL-1β pro to active IL-1β, which is released into extracellular space and leads to neuroinflammation and finally AD. WA prevents NLRP3 inflammasome formation and activation by blocking several steps of this pathway. Abbreviations: ROS: reactive oxygen species; NLEP3: NOD-like receptor protein 3; DAMP: damage-associated molecular pattern; PAMP: pathogen-associated molecular pattern; COX-2: cyclooxygenase-2; IκB: inhibitory subunit of NF-κB; IL-18: interleukin-18; VCAM-1: vascular cell adhesion molecule 1; ICAM-1: intercellular adhesion molecule 1; AD: Alzheimer disease; WA: withaferin A.
Paper: Role of Withaferin A and Its Derivatives in the Management of Alzheimer’s Disease: Recent Trends and Future Perspectives. Rajib Das, et al. Molecules. 2021 Jun;26(12):3696. PMC8234716, F3
Pathway figure: Withaferin A and Its Derivatives in the Management of Alzheimer’s Disease: Recent Trends and Future Perspectives
